Ortholog: cytochrome P450 family 106
KEGG ortholog K21113
Symbol: CYP106
